Pathway figure: LPS-mediated atherosclerosis
Paper: Gut-derived low-grade endotoxaemia, atherothrombosis and cardiovascular disease. Francesco Violi, et al. Nat Rev Cardiol. 2022 Jul 15 ;20(1):24-37. PMC9284488, F3
Candidate Homo sapiens genes, from OCR of the figure and alias matching: TNF, TLR4, MYD88, TIRAP
Candidate Mus musculus genes, from OCR of the figure and alias matching: Tnf, Tlr4, Myd88, Tirap

Caption: a | LDL can cross into the arterial wall and undergo oxidation in the subendothelial space, leading to the formation of oxidized LDL (oxLDL). OxLDL is taken up by macrophages, inducing foam cell formation and inflammatory cytokine production. b | Lipopolysaccharides (LPS) can cross into the arterial wall, either together with LPS binding protein (LBP) or by LBP-mediated LPS transfer from HDL to LDL particles. LPS binds to Toll-like receptor 4 (TLR4) in several cell types, leading to phosphorylation of Toll–interleukin-1 receptor domain-containing adaptor protein (TIRAP) and recruitment of the myeloid differentiation primary response protein 88 (MyD88) to the cytoplasmic domain of TLR4. Downstream signalling induces the activation of the transcription factor nuclear factor-κB (NF-κB), which increases the production of pro-inflammatory cytokines, such as IL-8 and tumour necrosis factor (TNF); oxidative stress via upregulation of NADPH oxidase 2 (NOX2)-derived reactive oxygen species, which further promotes LDL oxidation; and destabilization of the atherosclerotic plaque via activation of the arachidonic acid pathway and biosynthesis of leukotriene B4 (LTB4), which attract leukocytes to the atherosclerotic lesion. O2−, superoxide.
